Serine--tRNA ligase, cytoplasmic (SARS, UniProt P49591)

Organism: Homo sapiens
EC: 6.1.1.11
Copies in the complex: 2

Function
Catalyzes the attachment of serine to tRNA(Ser). Is also probably able to aminoacylate tRNA(Sec) with serine, to form the misacylated tRNA L-seryl-tRNA(Sec), which will be further converted into selenocysteinyl-tRNA(Sec).

Reactions catalysed
L-Serine + Adenosine triphosphate + L-Seryl-tRNA => Adenosine monophosphate + L-Seryl-tRNA(Ser) + Pyrophosphate